Cholesterol degradation in Rhodococcus rhodochrous

Class: Steroid metabolism

Member: 3-ketosteroid-9-alpha-monooxygenase, oxygenase component, gene kshA, UniProt F1CMY8, EC 1.14.15.30
  androsta-1,4-diene-3,17-dione + 2 reduced [2Fe-2S]-[ferredoxin] + O2 + 2 H(+) = 9alpha-hydroxyandrosta-1,4-diene-3,17-dione + 2 oxidized [2Fe-2S]-[ferredoxin] + H2O [RHEA:32199] PMID:25049233, PMID:21642460
  Cofactors: [2Fe-2S] cluster, Fe cation
  Evidence for the pathway: curator inference (PMID:25049233)
Member: 3-ketosteroid-9-alpha-monooxygenase, ferredoxin reductase component, gene kshB, UniProt B6V6V6, EC 1.14.15.30
  androsta-1,4-diene-3,17-dione + 2 reduced [2Fe-2S]-[ferredoxin] + O2 + 2 H(+) = 9alpha-hydroxyandrosta-1,4-diene-3,17-dione + 2 oxidized [2Fe-2S]-[ferredoxin] + H2O [RHEA:32199] PMID:19561185
  Cofactors: FAD, [2Fe-2S] cluster
  Regulation: KSH activity is completely inhibited by zinc ions. KshB is specifically inhibited by Cu(2+) ions.
  Function: Probably involved in the degradation of cholesterol. In vitro, catalyzes the introduction of a 9alpha-hydroxyl moiety into the ring B of 3-ketosteroid substrates such as 1,4-androstadiene-3,17-dione (ADD), 4-androstene-3,17-dione (AD), 4-androstene-17beta-ol-3-one (testosterone), 4-pregnene-3,20-dione (progesterone), 19-nor-4-androstene-3,17-dione (nordion), 1-(5alpha)-androstene-3,17-dione, 5alpha-androstane-3,17-dione and 5beta-androstane-3,17-dione. KSH has the highest activity with 3-keto-Delta4 steroid substrates.
  Evidence for the pathway: curator inference (PMID:19561185)
